7-(deoxyguanosin-N(2)-yl)aristolactam I
Homo sapiens, Comparative Toxicogenomics Database, MeSH C077579

Interactions in context:
- Probenecid inhibits the reaction [[SLC22A11 results in increased uptake of Aristolochic Acids] which results in increased chemical synthesis of 7-(deoxyguanosin-N(2)-yl)aristolactam I] (PMID 19643159)
- [SLC22A11 results in increased uptake of Aristolochic Acids] which results in increased chemical synthesis of 7-(deoxyguanosin-N(2)-yl)aristolactam I (PMID 19643159)
- Probenecid inhibits the reaction [[SLC22A6 results in increased uptake of Aristolochic Acids] which results in increased chemical synthesis of 7-(deoxyguanosin-N(2)-yl)aristolactam I] (PMID 19643159)
- [SLC22A6 results in increased uptake of Aristolochic Acids] which results in increased chemical synthesis of 7-(deoxyguanosin-N(2)-yl)aristolactam I (PMID 19643159)
- Probenecid inhibits the reaction [[SLC22A8 results in increased uptake of Aristolochic Acids] which results in increased chemical synthesis of 7-(deoxyguanosin-N(2)-yl)aristolactam I] (PMID 19643159)
- [SLC22A8 results in increased uptake of Aristolochic Acids] which results in increased chemical synthesis of 7-(deoxyguanosin-N(2)-yl)aristolactam I (PMID 19643159)
